MNXR113691: L-tyrosyl-tRNATyr:L-tyrosyl-tRNATyr tyrosyltransferase (cyclizing)

Reaction: cyclo(L-tyrosyl-L-tyrosyl) + 2 a tRNATyr = 2 L-Tyrosyl-tRNA(Tyr)
Not balanced or not checked.
EC numbers: 2.3.2.21 (cyclo(L-tyrosyl-L-tyrosyl) synthase)

The same reaction in each source database:
- KEGG R10335 (L-tyrosyl-tRNATyr:L-tyrosyl-tRNATyr tyrosyltransferase (cyclizing)): 2 L-Tyrosyl-tRNA(Tyr) <=> 2 tRNA(Tyr) + Cyclo(L-tyrosyl-L-tyrosyl)
